Category: plasma membrane transmembrane
Organism: Homo sapiens
Source: Membranome, locational category of intercellular communication

Members (1155):
- , 113, ACE, ACE2, ACP3, ACP4, ACVR1, ACVR1B, ACVR1C, ACVR2A, ACVR2B, ACVRL1, ADAM10, ADAM11, ADAM12, ADAM15, ADAM17, ADAM18, ADAM19, ADAM2, ADAM20, ADAM21, ADAM22, ADAM23, ADAM28, ADAM29, ADAM32, ADAM33, ADAM7, ADAM8, ADAM9, AGER, AJAP1, ALCAM, ALK, AMHR2, AMIGO1, AMIGO2, AMIGO3, AMN, ANTXR1, ANTXR2, ANTXRL, APCDD1, APLP1, APLP2, APP, AREG, ARL10, ARMH4
- ATRN, ATRNL1, AXL, BACE1, BACE2, BAMBI, BCAM, BMPR1A, BMPR1B, BMPR2, BOC, BSG, BTC, BTLA, BTN1A1, BTN2A1, BTN2A2, BTN2A3P, BTN3A1, BTN3A2, BTN3A3, BTNL10P, BTNL3, BTNL8, BTNL9, C11orf24, C11orf87, C19orf18, C1orf210, CA12, CA14, CA9, CACHD1, CACNA2D1, CACNA2D2, CACNA2D3, CACNA2D4, CADM1, CADM2, CADM3, CADM4, CATSPERD, CATSPERE, CATSPERG, CBARP, CD101, CD163, CD163L1, CD164, CD164L2
- CD180, CD19, CD1A, CD1B, CD1C, CD1D, CD1E, CD2, CD200, CD200R1, CD200R1L, CD22, CD226, CD244, CD247, CD248, CD27, CD274, CD276, CD28, CD300A, CD300C, CD300E, CD300LB, CD300LD, CD300LF, CD300LG, CD302, CD320, CD33, CD34, CD3D, CD3E, CD3G, CD4, CD40, CD44, CD46, CD5, CD55, CD58, CD6, CD68, CD7, CD79A, CD79B, CD80, CD83, CD84, CD86
- CD8A, CD8B, CD8B2, CD93, CD96, CD99, CD99L2, CDCP1, CDH1, CDH10, CDH11, CDH12, CDH15, CDH16, CDH17, CDH18, CDH19, CDH2, CDH20, CDH22, CDH23, CDH24, CDH26, CDH3, CDH4, CDH5, CDH6, CDH7, CDH8, CDH9, CDHR1, CDHR2, CDHR3, CDHR4, CDHR5, CDON, CEACAM1, CEACAM19, CEACAM20, CEACAM21, CEACAM3, CEACAM4, CHL1, CHODL, CLCA2, CLCA4, CLEC14A, CLMP, CLSTN1, CLSTN2
- CLSTN3, CLTRN, CNTNAP1, CNTNAP2, CNTNAP3, CNTNAP3B, CNTNAP4, CNTNAP5, CPD, CR1, CR2, CRB1, CRB2, CRB3, CRIM1, CRLF2, CRTAM, CSF1, CSF1R, CSF2RA, CSF2RB, CSF3R, CSMD1, CSMD2, CSPG4, CSPG5, CTLA4, CTXN1, CX3CL1, CXADR, CXCL16, CXorf66, CYB5D2, CYYR1, DAG1, DCBLD1, DCBLD2, DCC, DCHS1, DCHS2, DDR1, DDR2, DGCR2, DGKE, DLK1, DLK2, DLL1, DLL3, DLL4, DNER
- DSC1, DSC2, DSC3, DSCAM, DSCAML1, DSG1, DSG2, DSG3, DSG4, ECSCR, EDA2R, EDAR, EFNB1, EFNB2, EFNB3, EGF, EGFR, ELAPOR1, ELAPOR2, ELFN1, ELFN2, EMB, EMCN, ENG, ENPP4, ENPP5, ENPP7, EPCAM, EPGN, EPHA1, EPHA10, EPHA2, EPHA3, EPHA4, EPHA5, EPHA6, EPHA7, EPHA8, EPHB1, EPHB2, EPHB3, EPHB4, EPHB6, EPOR, ERBB2, ERBB3, ERBB4, EREG, ERMAP, ERVFC1
- ERVFC1-1, ERVFRD-1, ERVK-18, ERVK-19, ERVK-21, ERVK-24, ERVK-25, ERVK-5, ERVK-6, ERVK-7, ERVK-9, ERVK11-1, ERVK13-1, ERVMER34-1, ERVPABLB-1, ERVS71-1, ERVV-1, ERVV-2, ERVW-1, ESAM, EVC, EVC2, EVI2A, EVI2B, F11R, F3, FAAH, FAM171A1, FAM171A2, FAM171B, FAM174A, FAM174B, FAM174C, FAM187A, FAM187B, FAS, FAT1, FAT2, FAT3, FAT4, FCAMR, FCAR, FCER1A, FCER1G, FCGR1A, FCGR1BP, FCGR2A, FCGR2B, FCGR2C, FCGR3A
- FCGRT, FCMR, FCRL1, FCRL2, FCRL3, FCRL4, FCRL5, FCRL6, FGFR1, FGFR2, FGFR3, FGFR4, FGFRL1, FIMP, FLRT1, FLRT2, FLRT3, FLT1, FLT3, FLT3LG, FLT4, FNDC10, FNDC4, FNDC5, FNDC9, FRAS1, FREM2, FRRS1L, FXYD1, FXYD2, FXYD3, FXYD4, FXYD5, FXYD6, FXYD6P3, FXYD7, GAPT, GDE1, GFRAL, GHR, GINM1, GLIPR1, GLIPR1L2, GP1BA, GP1BB, GP5, GP6, GP9, GPA33, GUCY2C
- GUCY2D, GUCY2F, GYPA, GYPB, GYPC, GYPE, HAVCR1, HAVCR2, HBEGF, HCST, HEG1, HEPACAM, HEPH, HEPHL1, HERVK, HFE, HHLA2, HIDE1, HLA-A, HLA-B, HLA-C, HLA-DMA, HLA-DMB, HLA-DOA, HLA-DOB, HLA-DPA1, HLA-DPB1, HLA-DQA1, HLA-DQA2, HLA-DQB1, HLA-DQB2, HLA-DRA, HLA-DRB1, HLA-DRB3, HLA-DRB4, HLA-DRB5, HLA-E, HLA-F, HLA-G, HLA-H, ICAM1, ICAM2, ICAM3, ICAM4, ICAM5, ICOS, ICOSLG, IFNAR1, IFNAR2, IFNGR1
- IFNGR2, IFNLR1, IGDCC3, IGDCC4, IGF1R, IGFLR1, IGHD, IGHM, IGSF11, IGSF23, IGSF3, IGSF5, IGSF6, IGSF8, IGSF9, IGSF9B, IL10RA, IL10RB, IL11RA, IL12RB1, IL12RB2, IL13RA1, IL13RA2, IL15RA, IL17RA, IL17RB, IL17RC, IL17RD, IL17RE, IL18R1, IL18RAP, IL1R1, IL1R2, IL1RAP, IL1RAPL1, IL1RAPL2, IL1RL1, IL1RL2, IL20RA, IL20RB, IL21R, IL22RA1, IL23R, IL27RA, IL2RA, IL2RB, IL2RG, IL31RA, IL3RA, IL4R
- IL5RA, IL6R, IL6ST, IL7R, IL9R, ILDR1, IMPG2, INAFM1, INAFM2, INSR, INSRR, ISLR2, ITFG1, ITGA1, ITGA10, ITGA11, ITGA2, ITGA2B, ITGA3, ITGA4, ITGA5, ITGA6, ITGA7, ITGA8, ITGA9, ITGAD, ITGAE, ITGAL, ITGAM, ITGAV, ITGAX, ITGB1, ITGB2, ITGB3, ITGB4, ITGB5, ITGB6, ITGB7, ITGB8, ITPRIP, ITPRIPL1, ITPRIPL2, IZUMO1, IZUMO2, IZUMO3, JAG1, JAG2, JAM2, JAM3, JAML
- JTB, KCNE1, KCNE2, KCNE3, KCNE4, KCNE5, KCT2, KDR, KIAA0319, KIAA0319L, KIAA1549L, KIAA2013, KIR2DL1, KIR2DL2, KIR2DL3, KIR2DL4, KIR2DL5A, KIR2DL5B, KIR2DS1, KIR2DS2, KIR2DS3, KIR2DS4, KIR2DS5, KIR3DL1, KIR3DL2, KIR3DL3, KIR3DS1, KIRREL1, KIRREL2, KIRREL3, KIT, KITLG, KL, KLB, KREMEN1, KREMEN2, L1CAM, LAG3, LAIR1, LAMP5, LAT, LAT2, LAX1, LAYN, LCT, LDLR, LDLRAD3, LEPR, LIFR, LILRA1
- LILRA2, LILRA4, LILRA5, LILRA6, LILRB1, LILRB2, LILRB3, LILRB4, LILRB5, LIME1, LINGO1, LINGO2, LINGO3, LINGO4, LMTK3, LRCH4, LRFN1, LRFN2, LRFN3, LRFN4, LRFN5, LRIG1, LRIG2, LRIG3, LRIT2, LRIT3, LRP1, LRP10, LRP11, LRP12, LRP1B, LRP2, LRP3, LRP4, LRP5, LRP6, LRP8, LRRC15, LRRC19, LRRC25, LRRC26, LRRC32, LRRC37A, LRRC37A2, LRRC37A3, LRRC37B, LRRC38, LRRC4, LRRC4B, LRRC4C
- LRRC52, LRRC53, LRRC55, LRRC70, LRRN1, LRRN2, LRRN3, LRRN4, LRRN4CL, LRRTM1, LRRTM2, LRRTM3, LRRTM4, LRTM1, LRTM2, LSMEM1, LSR, LTBR, LTK, LY6G6F, LY75, LY9, LYSMD3, LYSMD4, LYVE1, MADCAM1, MAG, MANSC1, MANSC4, MCAM, MEGF10, MEGF11, MEGF8, MEGF9, MEP1A, MEP1B, MERTK, MET, MFAP3, MFAP3L, MICA, MICB, MILR1, MMP14, MMP15, MMP16, MMP24, MOG, MPIG6B, MPL
- MPZ, MPZL1, MPZL2, MPZL3, MR1, MRC1, MRC2, MSLNL, MST1R, MTCL3, MUC1, MUC12, MUC13, MUC15, MUC17, MUC21, MUC22, MUC3A, MUC4, MUCL3, MUSK, MXRA7, MXRA8, NCAM1, NCAM2, NCMAP, NCR1, NCR2, NCR3, NCR3LG1, NCSTN, NECTIN1, NECTIN2, NECTIN3, NECTIN4, NEO1, NETO1, NETO2, NFAM1, NFASC, NGFR, NLGN1, NLGN2, NLGN3, NLGN4X, NLGN4Y, NOTCH1, NOTCH2, NOTCH3, NOTCH4
- NPHS1, NPR1, NPR2, NPR3, NPTN, NRAC, NRCAM, NRG1, NRG2, NRG3, NRG4, NRP1, NRP2, NRROS, NRXN1, NRXN2, NRXN3, NTRK1, NTRK2, NTRK3, OPALIN, OSMR, PAG1, PCDH1, PCDH10, PCDH11X, PCDH11Y, PCDH12, PCDH15, PCDH17, PCDH18, PCDH19, PCDH20, PCDH7, PCDH8, PCDH9, PCDHA1, PCDHA10, PCDHA11, PCDHA12, PCDHA13, PCDHA2, PCDHA3, PCDHA4, PCDHA5, PCDHA6, PCDHA7, PCDHA8, PCDHA9, PCDHAC1
- PCDHAC2, PCDHB1, PCDHB10, PCDHB11, PCDHB12, PCDHB13, PCDHB14, PCDHB15, PCDHB16, PCDHB18P, PCDHB2, PCDHB3, PCDHB4, PCDHB5, PCDHB6, PCDHB7, PCDHB8, PCDHB9, PCDHGA1, PCDHGA10, PCDHGA11, PCDHGA12, PCDHGA2, PCDHGA3, PCDHGA4, PCDHGA5, PCDHGA6, PCDHGA7, PCDHGA8, PCDHGA9, PCDHGB1, PCDHGB2, PCDHGB3, PCDHGB4, PCDHGB5, PCDHGB6, PCDHGB7, PCDHGC3, PCDHGC4, PCDHGC5, PDCD1, PDCD1LG2, PDGFRA, PDGFRB, PDPN, PDZK1IP1, PEAR1, PECAM1, PI16, PIANP
- PIGR, PIK3IP1, PILRA, PILRB, PKHD1, PKHD1L1, PLA2R1, PLB1, PLXDC1, PLXDC2, PLXNA1, PLXNA2, PLXNA3, PLXNA4, PLXNB1, PLXNB2, PLXNB3, PLXNC1, PLXND1, PMEPA1, PODXL, PODXL2, PRCD, PRIMA1, PRLR, PROCR, PRR7, PRRG1, PRRG2, PRRG3, PRRG4, PRSS8, PRTG, PTCRA, PTK7, PTPRA, PTPRB, PTPRC, PTPRCAP, PTPRD, PTPRE, PTPRF, PTPRG, PTPRH, PTPRJ, PTPRK, PTPRM, PTPRN, PTPRO, PTPRQ
- PTPRR, PTPRS, PTPRT, PTPRU, PTPRZ1, PVR, QSOX2, RAET1E, RAMP1, RAMP2, RAMP3, RELL1, RELL2, RELT, RET, RHEX, RNF130, RNF150, RNF43, ROBO1, ROBO2, ROBO3, ROBO4, ROR1, ROR2, ROS1, RYK, SCARF1, SCARF2, SCART1, SCIMP, SCN1B, SCN2B, SCN3B, SCN4B, SDC1, SDC2, SDC3, SDC4, SDK1, SDK2, SECTM1, SEL1L2, SELE, SELL, SELP, SELPLG, SEMA4A, SEMA4B, SEMA4C
- SEMA4D, SEMA4F, SEMA4G, SEMA5A, SEMA5B, SEMA6A, SEMA6B, SEMA6C, SEMA6D, SERTM1, SEZ6, SGCA, SGCE, SHISA4, SHISA6, SHISA7, SHISA8, SHISA9, SHISAL1, SIGIRR, SIGLEC1, SIGLEC10, SIGLEC11, SIGLEC12, SIGLEC14, SIGLEC15, SIGLEC16, SIGLEC5, SIGLEC6, SIGLEC7, SIGLEC8, SIGLEC9, SIGLECL1, SIRPA, SIRPB1, SIRPB2, SIRPG, SIT1, SLAMF1, SLAMF6, SLAMF7, SLAMF8, SLAMF9, SLC27A6, SLC51B, SLITRK1, SLITRK2, SLITRK3, SLITRK4, SLITRK5
- SLITRK6, SMAGP, SMIM10, SMIM11, SMIM24, SMIM3, SMIM43, SMIM7, SMIM9, SNORC, SORCS2, SPINT1, SPINT2, SPN, STAB1, STAB2, STBD1, STOML3, STYK1, SUSD1, SUSD2, SUSD3, SUSD4, SUSD5, SUSD6, SYT15, TACSTD2, TARM1, TCTN2, TCTN3, TEK, TEX29, TGFA, TGFBR1, TGFBR2, TGFBR3, TGFBR3L, THBD, THSD1, THSD7A, THSD7B, TIE1, TIGIT, TIMD4, TLR1, TLR10, TLR2, TLR4, TLR5, TLR6
- TMDD1, TMED1, TMEFF1, TMEFF2, TMEM108, TMEM119, TMEM123, TMEM131L, TMEM132B, TMEM132C, TMEM132D, TMEM132E, TMEM154, TMEM190, TMEM210, TMEM213, TMEM219, TMEM25, TMEM273, TMEM81, TMEM89, TMEM92, TMIE, TMIGD1, TMIGD2, TMPRSS12, TNFRSF10A, TNFRSF10B, TNFRSF10D, TNFRSF11A, TNFRSF12A, TNFRSF13B, TNFRSF13C, TNFRSF14, TNFRSF17, TNFRSF18, TNFRSF19, TNFRSF1A, TNFRSF1B, TNFRSF21, TNFRSF25, TNFRSF4, TNFRSF8, TNFRSF9, TP53I13, TPBG, TPBGL, TPO, TPSG1, TRA
- TRABD, TRABD2A, TRABD2B, TRAC, TRAT1, TRB, TRBC1, TRBC2, TRDC, TREM1, TREM2, TREML1, TREML2, TREML4, TRGC1, TRGC2, TRIL, TTMP, TXNDC15, TYRO3, TYROBP, UMODL1, UNC5A, UNC5B, UNC5C, UNC5CL, UNC5D, UPK2, UPK3BL1, UPK3BL2, USH2A, VASN, VCAM1, VLDLR, VSIG1, VSIG10, VSIG10L, VSIG10L2, VSIG2, VSIG4, VSIG8, VSIR, VSTM1, VSTM2B, VSTM4, VSTM5, VTCN1, XG, ZAN, ZNRF3
- ZP1, ZP2, ZP3, ZP4, ZPLD1